XMP biosynthesis via salvage pathway in Streptococcus pneumoniae serotype 4 (strain ATCC BAA-334 / TIGR4)

Class: Purine metabolism

Sub-pathway: XMP from xanthine
Step 1 of 1: Xanthine phosphoribosyltransferase, gene xpt (SP_1847), UniProt Q97P00, EC 2.4.2.22
  XMP + diphosphate = xanthine + 5-phospho-alpha-D-ribose 1-diphosphate [RHEA:10800]
  Location: Cytoplasm
  Evidence for the pathway: by sequence model
